Olfr154 (MGI:MGI:1351316)
GO-CAM causal activity model. Organism: Mus musculus.

Annotated activities:
- Or5g26 acts causally upstream of or within G protein-coupled receptor signaling pathway [sequence alignment: PMID 14611657]
- Or5g26 acts causally upstream of or within sensory perception of smell [sequence alignment: PMID 14611657]
- Or5g26 has olfactory receptor activity [sequence alignment: PMID 14611657]
Other statements:
- Or5g26 (located in membrane) [sequence alignment: PMID 14611657]